Lenticulostriate Disorders
Organism: Homo sapiens
Source: DisGeNet, disease

Members (12):
- CYP2D6, DRD2, DRD3, HTR2A, MICU1, PDE8B, PDGFB, PDGFRB, PRL, SLC19A3, SLC20A2, XPR1